single-stranded DNA-binding protein WHY1
KEGG ortholog K26559
Symbol: WHY1

[Functional classification]
* KEGG Orthology (KO) > Brite Hierarchies > Protein families: genetic information processing > DNA repair and recombination proteins
* DNA repair and recombination proteins > Eukaryotic type > DSBR (double strand breaks repair) > HR (homologous recombination) > Other HR factors

[Genes in model organisms]
* Arabidopsis thaliana (thale cress): WHY1
* Oryza sativa japonica (Japanese rice): 4340109

[Cross-references]
* GO: 0003697 0042162

[References]
* Yoo HH et al. Single-stranded DNA binding factor AtWHY1 modulates telomere length homeostasis in Arabidopsis. Plant J 49:442-51 (2007) doi:10.1111/j.1365-313X.2006.02974.x
